Reaction: pentalenolactone E (MNXM12599) [side 1] + H(+) (MNXM1) [side 2] + ADP (MNXM40333) [side 2] + phosphate (MNXM9) [side 2] = pentalenolactone E (MNXM12599) [side 2] + ATP (MNXM3) [side 2] + H2O (WATER) [side 2]
Mass and charge balanced. Transport between compartments.

The same reaction in each source database:
- ModelSEED: H2O [inside] + ATP [inside] + pentalenolactone E [inside] = ADP [inside] + Phosphate [inside] + H+ [inside] + pentalenolactone E [outside]

Names: xenobiotic-transporting ATPase; 3.6.3.44-RXN.ce.metaexp.CPD-13632_CPD-13632; ATP phosphohydrolase (steroid-exporting); ATP phosphohydrolase (xenobiotic-exporting); MDR protein; P-glycoprotein; PDR protein; multidrug-resistance protein; pleiotropic-drug-resistance protein; steroid-transporting ATPase
EC numbers: 3.6.3.44 (Transferred entry: 7.6.2.2)
Source identifiers: ModelSEED rxn18752
MetaNetX MNXR175055
